Synergism of ursolic acid derivative US597 with 2-deoxy-D-glucose to preferentially induce tumor cell death by dual-targeting of apoptosis and glycolysis
Synergism of ursolic acid derivative US597 with 2-deoxy-D-glucose to preferentially induce tumor cell death by dual-targeting of apoptosis and glycolysis. Jichuang Wang, et al. Sci Rep. 2014;4:5006. PMC4650901, F7

After entering the cells, UA-4 is hydrolyzed by amidase to be broken down to the carbon chain 6C and UA metabolite. The former competes with glucose for binding to hexokinase to inhibit cancer glycolysis pathway, while the latter produces depolarization in ΔΨm, cell arrest, ATP consumption, necrosis/apoptosis via caspase-independent pathway. 2-DG also inhibits glycolysis of cancer cells by targeting hexokinase. The dual targeting of cell necrosis/apoptosis and glycolysis pathways by using the safe and effective molecules represents a novel anticancer agent.
